MYO5B-RAB11A-RAB11FIP2 complex
Homo sapiens, CORUM

Rab11 family interacting protein 2 associates with Myosin Vb and regulates plasma membrane recycling.

Synonyms: myosin-Vb-Rab11-FIP2-Rab11a complex
Functions: vesicle-mediated transport
Cell line: HeLa cells
Purification: pull down
Reference: PMID 12393859

Subunits (3):
- RAB11A (RAB11A, member RAS oncogene family): Ras-related protein Rab-11A
- MYO5B (myosin VB): Unconventional myosin-Vb
- RAB11FIP2 (RAB11 family interacting protein 2): Rab11 family-interacting protein 2
